RHEA:59024: trihexadecanoylglycerol + H2O = dihexadecanoylglycerol + hexadecanoate + H(+)

Left side:
- trihexadecanoylglycerol [tripalmitin]: CHEBI:77393; formula C51H98O6, charge 0; SMILES CCCCCCCCCCCCCCCC(=O)OCC(COC(=O)CCCCCCCCCCCCCCC)OC(=O)CCCCCCCCCCCCCCC
- H2O [water]: CHEBI:15377; formula H2O, charge 0; SMILES O
Right side:
- dihexadecanoylglycerol: CHEBI:142940; formula C35H68O5, charge 0; SMILES [1*]OCC(COC(=O)CCCCCCCCCCCCCCC)O[2*]
- hexadecanoate: CHEBI:7896; formula C16H31O2, charge -1; SMILES CCCCCCCCCCCCCCCC(=O)[O-]
- H(+) [hydron]: CHEBI:15378; formula H, charge 1; SMILES [H+]
Reaction SMILES (left to right): CCCCCCCCCCCCCCCC(=O)OCC(COC(=O)CCCCCCCCCCCCCCC)OC(=O)CCCCCCCCCCCCCCC.[H]O[H]>>[1*]OCC(COC(=O)CCCCCCCCCCCCCCC)O[2*].CCCCCCCCCCCCCCCC(=O)[O-].[H+]
Status: approved, chemically balanced.
Gene Ontology function: GO:0004806 triacylglycerol lipase activity
Specific form of: a triacylglycerol + H2O = a diacylglycerol + a fatty acid + H(+) (RHEA:12044)

Enzymes curated in Swiss-Prot (2 proteins, 2 organisms):
- Homo sapiens (Human): DDHD2, Triacylglycerol hydrolase DDHD2 (O94830; physiological direction left-to-right; by similarity)
- Mus musculus (Mouse): Ddhd2, Triacylglycerol hydrolase DDHD2 (Q80Y98; physiological direction left-to-right; curator inference; PMID:25267624)

Literature: PMID:16473965
